A KEGG ortholog group

## Reactions catalysed
- GMP + Diphosphate <=> Guanine + 5-Phospho-alpha-D-ribose 1-diphosphate (R01229)
- Xanthosine 5'-phosphate + Diphosphate <=> Xanthine + 5-Phospho-alpha-D-ribose 1-diphosphate (R02142)

## Pathways
- Purine metabolism (map00230)
- Metabolic pathways (map01100)
- Biosynthesis of secondary metabolites (map01110)
- Nucleotide metabolism (map01232)

## Functional classification
- Enzymes > 2. Transferases > 2.4  Glycosyltransferases > 2.4.2  Pentosyltransferases > 2.4.2.22  this ortholog

This ortholog is xanthine phosphoribosyltransferase.
KEGG ortholog K00769
Symbol: gpt
EC: 2.4.2.22

## Genes in model organisms
- Escherichia coli K-12 MG1655: gpt

## Cross-references
- COG: COG0503
- GO: 0000310

## References
- Vos S et al. Crystal structure of Escherichia coli xanthine phosphoribosyltransferase. Biochemistry 36:4125-34 (1997) PMID:9100006
